U 78517F
Rattus norvegicus, Comparative Toxicogenomics Database, MeSH C066382

Interactions in context:
- U 78517F inhibits the reaction [Streptozocin results in decreased expression of CAT protein] (PMID 16581090)
- U 78517F inhibits the reaction [Cadmium Chloride results in decreased phosphorylation of NFKBIA protein] (PMID 16478757)
- U 78517F inhibits the reaction [Cadmium results in decreased phosphorylation of NFKBIA protein] (PMID 16478757)
- U 78517F inhibits the reaction [Cadmium Chloride results in decreased activity of RELA protein] (PMID 16478757)
- U 78517F inhibits the reaction [Cadmium results in decreased activity of RELA protein] (PMID 16478757)
